Text mining of the figure suggests these Homo sapiens genes: HBEGF, EGFR, KY

Caption: Schematic diagram illustrates OxyHb-induced KV current suppression via enhanced MMP activation and HB-EGF shedding. Abbreviations: OxyHb: oxyhemoglobin, MMP: matrix metalloprotease, ADAM: a disintegrin and metalloprotease, HB-EGF: heparin binding epidermal growth factor like growth factor, EGFR: epidermal growth factor receptor, PY: phosphorylated tyrosine residue, KV channel: voltage-dependent potassium channel. Reproduced from Koide et al., American Journal of Physiolgy, 2007 [].
Paper: Impact of Subarachnoid Hemorrhage on Parenchymal Arteriolar Function. George C. Wellman, et al. Acta Neurochir Suppl. ;115:173-177. PMC3703753, F2
Pathway figure: Impact of Subarachnoid Hemorrhage on Parenchymal Arteriolar Function
